Automatic matches of the figure's words to Homo sapiens gene names (unchecked): NOTCH1, FOXC1, FOXC2, F2, VWF, GFAP

Caption: Regenerative abilities contribute to the application of BM-MSC in psychocardiological disease. Under different stimulations, BM-MSC can differentiate into cardiomyocytes via activation of Notch-1 and Wnt signaling pathways; into smooth muscle cells via inhibition of MAPK and Wnt signaling pathways; into endothelial cells via activation of FoxC and ERK signaling pathways; or into neural cells via inhibition of Notch-1 signaling pathway. The differentiated cells can express related biomarkers. Abbreviations: BM-MSC, bone marrow-derived mesenchymal stem cell.
Paper: Mechanisms supporting potential use of bone marrow-derived mesenchymal stem cells in psychocardiology. Jianyang Liu, et al. Am J Transl Res. 2019;11(11):6717-6738. PMC6895510, F1
Pathway figure: Regenerative abilities contribute to the application of BM-MSC in psychocardiological disease
